EBV BHRF1 to intrinsic apoptotic pathway
KEGG network element N00476, Homo sapiens
Type: Pathogen

Definition:
BHRF1 -| BAK1

Steps:
1. BHRF1 inhibits BAK1.

Perturbants:
  K19463 (BHRF1)  BHRF1; EBV apoptosis regulator BHRF1

Genes:
  BAK1; BCL2 antagonist/killer 1 (GeneID 578)

Network maps:
  Epstein-Barr virus (EBV) (nt06165)

Pathways:
  Epstein-Barr virus infection (hsa05169)

Diseases:
  Burkitt lymphoma (H00008)
  Hodgkin lymphoma (H00007)
  Nasopharyngeal cancer (H00054)

References:
  Spender LC and Inman GJ. Inhibition of germinal centre apoptotic programmes by epstein-barr virus. Adv Hematol 2011:829525 (2011) doi:10.1155/2011/829525
  Fu Q et al. Epstein-Barr virus interactions with the Bcl-2 protein family and apoptosis in human tumor cells. J Zhejiang Univ Sci B 14:8-24 (2013) doi:10.1631/jzus.B1200189
